SEED subsystem: Isoprenoid Biosynthesis

Functional roles, each with the reactions it catalyses.

Acetyl-CoA acetyltransferase (EC 2.3.1.9)
  2 Acetyl-CoA <=> CoA + Acetoacetyl-CoA (rxn00178)
  Acetyl-CoA + Butyryl-CoA <=> CoA + 3-Oxohexanoyl-CoA (rxn00874)
Hydroxymethylglutaryl-CoA synthase (EC 2.3.3.10)
  H2O + Acetyl-CoA + Acetoacetyl-CoA => CoA + H+ + HMG-CoA (rxn01454)
3-hydroxy-3-methylglutaryl-coenzyme A reductase (EC 1.1.1.34)
  2 NADP + CoA + Mevalonic acid <=> 2 NADPH + 2 H+ + HMG-CoA (rxn01501)
Mevalonate kinase (EC 2.7.1.36)
  ATP + Mevalonic acid <=> ADP + H+ + 5-phosphomevalonate (rxn01607)
Phosphomevalonate kinase (EC 2.7.4.2)
  ATP + H+ + 5-phosphomevalonate <=> ADP + 5-diphosphomevalonate (rxn02322)
Diphosphomevalonate decarboxylase (EC 4.1.1.33)
  ATP + 5-diphosphomevalonate => ADP + Phosphate + CO2 + H+ + Isopentenyldiphosphate (rxn00829)
Isopentenyl-diphosphate delta-isomerase (EC 5.3.3.2)
  Isopentenyldiphosphate <=> DMAPP (rxn00830)
Isopentenyl-diphosphate delta-isomerase, FMN-dependent (EC 5.3.3.2)
  Isopentenyldiphosphate <=> DMAPP (rxn00830)
(2E,6E)-farnesyl diphosphate synthase (EC 2.5.1.10)
  Isopentenyldiphosphate + DMAPP => PPi + Geranyldiphosphate (rxn01213)
  Isopentenyldiphosphate + Geranyldiphosphate => PPi + Farnesyldiphosphate (rxn01466)
Undecaprenyl diphosphate synthase (EC 2.5.1.31)
  Isopentenyldiphosphate + Farnesyldiphosphate => PPi + trans,trans,cis-Geranylgeranyl diphosphate (rxn03843)
  8 Isopentenyldiphosphate + Farnesyldiphosphate => 8 PPi + Bactoprenyl diphosphate (rxn09345)
2-C-methyl-D-erythritol 4-phosphate cytidylyltransferase (EC 2.7.7.60)
  CTP + H+ + 2-C-methyl-D-erythritol4-phosphate <=> PPi + 4--cytidine5-diphospho-2-C-methyl-D-erythritol (rxn03907)
4-diphosphocytidyl-2-C-methyl-D-erythritol kinase (EC 2.7.1.148)
  ATP + 4--cytidine5-diphospho-2-C-methyl-D-erythritol <=> ADP + H+ + 2-phospho-4--cytidine5-diphospho-2-C-methyl-D-erythritol (rxn03908)
1-deoxy-D-xylulose 5-phosphate synthase (EC 2.2.1.7)
  Pyruvate + H+ + Glyceraldehyde3-phosphate <=> CO2 + 1-deoxy-D-xylulose5-phosphate (rxn03909)
1-deoxy-D-xylulose 5-phosphate reductoisomerase (EC 1.1.1.267)
  NADP + 2-C-methyl-D-erythritol4-phosphate <=> NADPH + H+ + 1-deoxy-D-xylulose5-phosphate (rxn03958)
2-C-methyl-D-erythritol 2,4-cyclodiphosphate synthase (EC 4.6.1.12)
  CMP + 2-C-methyl-D-erythritol2-4-cyclodiphosphate => 2-phospho-4--cytidine5-diphospho-2-C-methyl-D-erythritol (rxn03910)
1-hydroxy-2-methyl-2-(E)-butenyl 4-diphosphate synthase (EC 1.17.7.1)
  NADH + 2-C-methyl-D-erythritol2-4-cyclodiphosphate => H2O + NAD + 1-Hydroxy-2-methyl-2-butenyl 4-diphosphate (rxn05293)
4-hydroxy-3-methylbut-2-enyl diphosphate reductase (EC 1.17.1.2)
  NADPH + H+ + 1-Hydroxy-2-methyl-2-butenyl 4-diphosphate => H2O + NADP + Isopentenyldiphosphate (rxn04113)
  NADPH + H+ + 1-Hydroxy-2-methyl-2-butenyl 4-diphosphate => H2O + NADP + DMAPP (rxn04996)
  NADH + H+ + 1-Hydroxy-2-methyl-2-butenyl 4-diphosphate => H2O + NAD + DMAPP (rxn08352)
  NADH + H+ + 1-Hydroxy-2-methyl-2-butenyl 4-diphosphate => H2O + NAD + Isopentenyldiphosphate (rxn08756)

Class: Fatty Acids, Lipids, and Isoprenoids > Isoprenoids